RHEA:25233: N-acetylneuraminate epimerase

Enzyme classification: EC 5.1.3.24, N-acetylneuraminate epimerase
Equation: N-acetyl-alpha-neuraminate = N-acetyl-beta-neuraminate
Left side:
- N-acetyl-alpha-neuraminate [N-acetyl-α-neuraminate]: CHEBI:58770; formula C11H18NO9, charge -1; SMILES CC(=O)N[C@H]1[C@H]([C@H](O)[C@H](O)CO)O[C@@](O)(C(=O)[O-])C[C@@H]1O
Right side:
- N-acetyl-beta-neuraminate [N-acetyl-β-neuraminate]: CHEBI:58705; formula C11H18NO9, charge -1; SMILES CC(=O)N[C@H]1[C@H]([C@H](O)[C@H](O)CO)O[C@](O)(C(=O)[O-])C[C@@H]1O
Reaction SMILES (left to right): [H][C@@]1([C@H](O)[C@H](O)CO)O[C@@](O)(C(=O)[O-])C[C@H](O)[C@H]1NC(C)=O>>[H][C@@]1([C@H](O)[C@H](O)CO)O[C@](O)(C(=O)[O-])C[C@H](O)[C@H]1NC(C)=O
Status: approved, chemically balanced.
Comment: Multistep reaction: RHEA:67736 and RHEA:67740

Enzymes curated in Swiss-Prot (41 proteins, 40 organisms):
- Escherichia coli (strain K12): nanM, N-acetylneuraminate epimerase (P39371; physiological direction left-to-right and right-to-left; experimental; PMID:33895133)
- Brucella abortus (strain 2308): nanM, N-acetylneuraminate epimerase (Q2YK69; by sequence model)
- Brucella abortus biovar 1 (strain 9-941): nanM, N-acetylneuraminate epimerase (Q577K1; by sequence model)
- Brucella melitensis biotype 1 (strain ATCC 23456 / CCUG 17765 / NCTC 10094 / 16M): nanM, N-acetylneuraminate epimerase (Q8YBP3; by sequence model)
- Brucella ovis (strain ATCC 25840 / 63/290 / NCTC 10512): nanM, N-acetylneuraminate epimerase (A5VU94; by sequence model)
- Brucella suis (strain ATCC 23445 / NCTC 10510): nanM, N-acetylneuraminate epimerase (A9WYA0; by sequence model)
- Escherichia coli (strain UTI89 / UPEC): nanM, N-acetylneuraminate epimerase (Q1R2K5; by sequence model)
- Escherichia coli O139:H28 (strain E24377A / ETEC): nanM, N-acetylneuraminate epimerase (A7ZVK8; by sequence model)
- Escherichia coli O157:H7: nanM, N-acetylneuraminate epimerase (Q8X554; by sequence model)
- Escherichia coli O1:K1 / APEC: nanM, N-acetylneuraminate epimerase (A1AJH6; by sequence model)
- Escherichia coli O6:H1 (strain CFT073 / ATCC 700928 / UPEC): nanM2, N-acetylneuraminate epimerase 2 (Q8CVG5; by sequence model); nanM1, N-acetylneuraminate epimerase 1 (Q8CVR2; by sequence model)
- Escherichia coli O6:K15:H31 (strain 536 / UPEC): nanM, N-acetylneuraminate epimerase (Q0T900; by sequence model)
- Escherichia coli O9:H4 (strain HS): nanM, N-acetylneuraminate epimerase (A8A834; by sequence model)
- Haemophilus influenzae (strain 86-028NP): nanM, N-acetylneuraminate epimerase (Q4QP39; by sequence model)
- Haemophilus influenzae (strain ATCC 51907 / DSM 11121 / KW20 / Rd): nanM, N-acetylneuraminate epimerase (P44544)
- Haemophilus influenzae (strain PittEE): nanM, N-acetylneuraminate epimerase (A5UB03; by sequence model)
- Haemophilus influenzae (strain PittGG): nanM, N-acetylneuraminate epimerase (A5UFV3; by sequence model)
- Pasteurella multocida (strain Pm70): nanM, N-acetylneuraminate epimerase (Q9CKB7; by sequence model)
- Salmonella arizonae (strain ATCC BAA-731 / CDC346-86 / RSK2980): nanM, N-acetylneuraminate epimerase (A9MH34; by sequence model)
- Salmonella choleraesuis (strain SC-B67): nanM, N-acetylneuraminate epimerase (Q57QM5; by sequence model)
- Salmonella enteritidis PT4 (strain P125109): nanM, N-acetylneuraminate epimerase (B5R066; by sequence model)
- Salmonella newport (strain SL254): nanM, N-acetylneuraminate epimerase (B4T2W1; by sequence model)
- Salmonella paratyphi B (strain ATCC BAA-1250 / SPB7): nanM, N-acetylneuraminate epimerase (A9N6P2; by sequence model)
- Salmonella schwarzengrund (strain CVM19633): nanM, N-acetylneuraminate epimerase (B4TSP0; by sequence model)
- Salmonella typhi: nanM, N-acetylneuraminate epimerase (Q8Z7N0; by sequence model)
- Salmonella typhimurium (strain LT2 / SGSC1412 / ATCC 700720): nanM, N-acetylneuraminate epimerase (Q8ZQ34; by sequence model)
- Shigella boydii serotype 4 (strain Sb227): nanM, N-acetylneuraminate epimerase (Q31T32; by sequence model)
- Shigella flexneri: nanM, N-acetylneuraminate epimerase (Q83IN1; by sequence model)
- Shigella flexneri serotype 5b (strain 8401): nanM, N-acetylneuraminate epimerase (Q0SXL5; by sequence model)
- Shigella sonnei (strain Ss046): nanM, N-acetylneuraminate epimerase (Q3YU63; by sequence model)
- Vibrio cholerae serotype O1 (strain ATCC 39315 / El Tor Inaba N16961): nanM, N-acetylneuraminate epimerase (Q9KR69; by sequence model)
- Vibrio cholerae serotype O1 (strain ATCC 39541 / Classical Ogawa 395 / O395): nanM, N-acetylneuraminate epimerase (A5F7B3; by sequence model)
- Vibrio vulnificus (strain YJ016): nanM, N-acetylneuraminate epimerase (Q7MD39; by sequence model)
- Yersinia enterocolitica serotype O:8 / biotype 1B (strain NCTC 13174 / 8081): nanM, N-acetylneuraminate epimerase (A1JMV0; by sequence model)
- Yersinia pestis: nanM, N-acetylneuraminate epimerase (Q7CI10; by sequence model)
- Yersinia pestis (strain Pestoides F): nanM, N-acetylneuraminate epimerase (A4TK48; by sequence model)
- Yersinia pestis bv. Antiqua (strain Antiqua): nanM, N-acetylneuraminate epimerase (Q1C8L8; by sequence model)
- Yersinia pestis bv. Antiqua (strain Nepal516): nanM, N-acetylneuraminate epimerase (Q1CHD7; by sequence model)
- Yersinia pseudotuberculosis serotype I (strain IP32953): nanM, N-acetylneuraminate epimerase (Q66BP2; by sequence model)
- Yersinia pseudotuberculosis serotype O:1b (strain IP 31758): nanM, N-acetylneuraminate epimerase (A7FJ01; by sequence model)

Literature: PMID:33895133, PMID:18063573
